Curated chemical-gene interactions, Comparative Toxicogenomics Database
Organism: Salmo salar

Effects on cell and tissue processes:
- [Dichlorodiphenyl Dichloroethylene affects tricarboxylic acid cycle] which results in increased abundance of the compound, in Hepatocytes, Cells, Cultured (PMID 29148584)

Compound: 2-methylcitric acid (MeSH C031605)
